A drug

[Properties]
- Formula: C21H28NO4. Br
- Exact mass: 437.1202
- Mol weight: 438.35

[Efficacy]
- Parasympatholytic, Muscarinic acetylcholine receptor antagonist

[Targets]
- muscarinic cholinergic receptor antagonist

[Pathways of the targets]
- Calcium signaling pathway (hsa04020)
- Neuroactive ligand-receptor interaction (hsa04080)
- Cholinergic synapse (hsa04725)

[Interactions]
- Drug interaction

[Class]
- Neuropsychiatric agent
- DG01491  Muscarinic cholinergic receptor antagonist

This drug is Cimetropium bromide (JAN/INN).
KEGG drug D07099
Also called: Alginor (TN)

[Classification]
- Anatomical Therapeutic Chemical (ATC) classification > A ALIMENTARY TRACT AND METABOLISM > A03 DRUGS FOR FUNCTIONAL GASTROINTESTINAL DISORDERS > A03B BELLADONNA AND DERIVATIVES, PLAIN > A03BB Belladonna alkaloids, semisynthetic, quaternary ammonium compounds > A03BB05 Cimetropium bromide
- Drug groups > Neuropsychiatric agent > DG01491  Muscarinic cholinergic receptor antagonist
- Target-based classification of drugs > G Protein-coupled receptors > Rhodopsin family > Acetylcholine (muscarinic) > CHRM

[Comment]
- Tropane derivative
- ATC code: A03BB05

[Cross-references]
- CAS: 51598-60-8
- PubChem: 51091440
- LigandBox: D07099
- NIKKAJI: J244.408I
